Relations of Homo sapiens SLC35D2 in Comparative Toxicogenomics Database, through Pathway Commons
Gene-to-gene relations here were derived automatically, often by joining two papers through a shared chemical. They need not mean that one gene acts on the other.

SLC35D2 has its expression controlled by FOXO1 [PMID 33146789]; FOXO3 [PMID 33146789].
SLC35D2 is affected by (-)-epigallocatechin 3-gallate [PMID 22079256]; 2-methylcholine [PMID 21179406]; 4,4'-sulfonyldiphenol [PMID 31601247]; Aflatoxin B2 alpha [PMID 30157460]; Enterolactone [PMID 19167446]; N(alpha)-methyl-L-tryptophan [PMID 31054353]; N-acetyl-L-cysteine [PMID 33146789]; aflatoxin B1 [PMID 20106945]; benzo[a]pyrene [PMID 32234424]; carbamazepine [PMID 25979313]; cinnamaldehyde [PMID 17178418]; copper(II) sulfate [PMID 19549813]; coumestrol [PMID 19167446]; cyclosporin A [PMID 20106945, 27989131]; doxorubicin [PMID 29803840]; fulvestrant [PMID 31601247]; lead(0) [PMID 19921347]; methylmercury chloride [PMID 23179753]; paracetamol [PMID 21420995, 33387578]; potassium chromate [PMID 22079256]; sunitinib [PMID 31533062]; valproic acid [PMID 23527032, 25979313, 29154799]; vanillin [PMID 17178418]; vorinostat [PMID 27188386].